Cpt1b, carnitine palmitoyltransferase 1b, muscle (Rattus norvegicus)
============================================================

Lipid-related gene in the LIPID MAPS Proteome Database (LMP012558). Gene ID 25756. UniProt O70253.

Synonyms: CPT-IB; M-CPTI;
Alternate names: carnitine O-palmitoyltransferase 1, muscle isoform; CPT I; CPT1-M; CPTI-M; CPT-Ibeta 1; CPT-Ibeta 3; carnitine palmitoyltransferase Ibeta 1; carnitine palmitoyltransferase Ibeta 2; carnitine palmitoyltransferase Ibeta 3; Carnitine palmitoyltransferase 1, muscle; carnitine palmitoyltransferase I-like protein; carnitine O-palmitoyltransferase I, muscle isoform; Carnitine palmitoyltransferase 1 beta, muscle isoform;
Map Location: 7q34
Summary: muscle isoform of enzyme that catalyses the transfer of long chain fatty acids to carnitine for translocation across the mitochondrial inner membrane [RGD, Feb 2006]
Similarity: Belongs to the carnitine/choline acetyltransferase family
KEGG pathways: Adipocytokine signaling pathway; AMPK signaling pathway; Fatty acid degradation; Fatty acid metabolism; PPAR signaling pathway
Reactome pathways: Fatty acid, triacylglycerol, and ketone body metabolism; Import of palmitoyl-CoA into the mitochondrial matrix; Metabolism; Metabolism of lipids and lipoproteins
GO function: transferase activity, transferring acyl groups (IEA)
Domains: Acyltransferase ChoActase/COT/CPT